Type: protein
Organism: Homo sapiens

Targets:
[this protein] up-regulates Apoptosis (phenotype) (indirect). PMID 11007801
[this protein] up-regulates Cell_death (phenotype) (indirect). PMID 11007801
[this protein] increases the expression of REST by transcriptional regulation (indirect). PMID 21832040
[this protein] represses the expression of AR by transcriptional regulation (indirect). PMID 16027218

Regulator: HIP1
Identifier: O00291
Protein name: Huntingtin-interacting protein 1